Organism: Homo sapiens

Ligands in cell-cell communication lists:
- SPP1 (Osteopontin): listed by Baccin 2019 (via LIANA), CellChatDB (via LIANA), CellChatDB v2, CellPhoneDB (via LIANA), Cellinker (via LIANA), ICELLNET (via LIANA), LIANA consensus; SPP1 signalling; secreted signaling; PMID 21907263
- TNC (Tenascin): listed by Baccin 2019 (via LIANA), CellChatDB (via LIANA), CellChatDB v2, CellPhoneDB (via LIANA), Cellinker (via LIANA), LIANA consensus, OmniPath ligrecextra; TENASCIN signalling; ecm-receptor; KEGG: hsa04512; stimulation; PMID 16988024, 24241034, 14715956
- LAMA1 (Laminin subunit alpha-1): listed by CellChatDB (via LIANA), CellChatDB v2, Cellinker (via LIANA), LIANA consensus, OmniPath ligrecextra; LAMININ signalling; ecm-receptor; KEGG: hsa04512; PMID 9688542, 11278916
- LAMA2 (Laminin subunit alpha-2): listed by CellChatDB (via LIANA), CellChatDB v2, Cellinker (via LIANA), LIANA consensus, OmniPath ligrecextra; LAMININ signalling; ecm-receptor; KEGG: hsa04512; PMID 11278916
- LAMA4 (Laminin subunit alpha-4): listed by CellChatDB (via LIANA), CellChatDB v2, Cellinker (via LIANA), LIANA consensus, OmniPath ligrecextra; LAMININ signalling; ecm-receptor; KEGG: hsa04512; PMID 31677479
- LAMB1 (Laminin subunit beta-1): listed by CellChatDB (via LIANA), CellChatDB v2, Cellinker (via LIANA), LIANA consensus, OmniPath ligrecextra; LAMININ signalling; ecm-receptor; KEGG: hsa04512; PMID 10842354
- LAMC2 (Laminin subunit gamma-2): listed by CellChatDB (via LIANA), CellChatDB v2, Cellinker (via LIANA), LIANA consensus, OmniPath ligrecextra; LAMININ signalling; ecm-receptor; KEGG: hsa04512; PMID 10842354
- COL1A1 (Collagen alpha-1(I) chain): listed by CellChatDB (via LIANA), CellChatDB v2, LIANA consensus, OmniPath ligrecextra; COLLAGEN signalling; ecm-receptor; KEGG: hsa04512
- COL1A2 (Collagen alpha-2(I) chain): listed by CellChatDB (via LIANA), CellChatDB v2, LIANA consensus, OmniPath ligrecextra; COLLAGEN signalling; ecm-receptor; KEGG: hsa04512
- COL2A1 (Collagen alpha-1(II) chain): listed by CellChatDB (via LIANA), CellChatDB v2, LIANA consensus, OmniPath ligrecextra; COLLAGEN signalling; ecm-receptor; KEGG: hsa04512
- COL4A1 (Collagen alpha-1(IV) chain): listed by CellChatDB (via LIANA), CellChatDB v2, LIANA consensus, OmniPath ligrecextra; COLLAGEN signalling; ecm-receptor; KEGG: hsa04512
- COL4A2 (Collagen alpha-2(IV) chain): listed by CellChatDB (via LIANA), CellChatDB v2, LIANA consensus, OmniPath ligrecextra; COLLAGEN signalling; ecm-receptor; KEGG: hsa04512
- COL4A3 (Collagen alpha-3(IV) chain): listed by CellChatDB (via LIANA), CellChatDB v2, LIANA consensus, OmniPath ligrecextra; COLLAGEN signalling; ecm-receptor; KEGG: hsa04512
- COL4A4 (Collagen alpha-4(IV) chain): listed by CellChatDB (via LIANA), CellChatDB v2, LIANA consensus, OmniPath ligrecextra; COLLAGEN signalling; ecm-receptor; KEGG: hsa04512
- COL4A5 (Collagen alpha-5(IV) chain): listed by CellChatDB (via LIANA), CellChatDB v2, LIANA consensus, OmniPath ligrecextra; COLLAGEN signalling; ecm-receptor; KEGG: hsa04512
- COL4A6 (Collagen alpha-6(IV) chain): listed by CellChatDB (via LIANA), CellChatDB v2, LIANA consensus, OmniPath ligrecextra; COLLAGEN signalling; ecm-receptor; KEGG: hsa04512
- COL6A1 (Collagen alpha-1(VI) chain): listed by CellChatDB (via LIANA), CellChatDB v2, LIANA consensus, OmniPath ligrecextra; COLLAGEN signalling; ecm-receptor; KEGG: hsa04512
- COL6A2 (Collagen alpha-2(VI) chain): listed by CellChatDB (via LIANA), CellChatDB v2, LIANA consensus, OmniPath ligrecextra; COLLAGEN signalling; ecm-receptor; KEGG: hsa04512
- COL6A3 (Collagen alpha-3(VI) chain): listed by CellChatDB (via LIANA), CellChatDB v2, LIANA consensus, OmniPath ligrecextra; COLLAGEN signalling; ecm-receptor; KEGG: hsa04512
- COL6A5 (Collagen alpha-5(VI) chain): listed by CellChatDB (via LIANA), CellChatDB v2, LIANA consensus, OmniPath ligrecextra; COLLAGEN signalling; ecm-receptor; KEGG: hsa04512
- COL6A6 (Collagen alpha-6(VI) chain): listed by CellChatDB (via LIANA), CellChatDB v2, LIANA consensus, OmniPath ligrecextra; COLLAGEN signalling; ecm-receptor; KEGG: hsa04512
- COL9A1 (Collagen alpha-1(IX) chain): listed by CellChatDB (via LIANA), CellChatDB v2, LIANA consensus, OmniPath ligrecextra; COLLAGEN signalling; ecm-receptor; KEGG: hsa04512
- COL9A2 (Collagen alpha-2(IX) chain): listed by CellChatDB (via LIANA), CellChatDB v2, LIANA consensus, OmniPath ligrecextra; COLLAGEN signalling; ecm-receptor; KEGG: hsa04512
- COL9A3 (Collagen alpha-3(IX) chain): listed by CellChatDB (via LIANA), CellChatDB v2, LIANA consensus, OmniPath ligrecextra; COLLAGEN signalling; ecm-receptor; KEGG: hsa04512
- LAMA3 (Laminin subunit alpha-3): listed by CellChatDB (via LIANA), CellChatDB v2, LIANA consensus, OmniPath ligrecextra; LAMININ signalling; ecm-receptor; KEGG: hsa04512
- LAMA5 (Laminin subunit alpha-5): listed by CellChatDB (via LIANA), CellChatDB v2, LIANA consensus, OmniPath ligrecextra; LAMININ signalling; ecm-receptor; KEGG: hsa04512
- LAMB2 (Laminin subunit beta-2): listed by CellChatDB (via LIANA), CellChatDB v2, LIANA consensus, OmniPath ligrecextra; LAMININ signalling; ecm-receptor; KEGG: hsa04512
- LAMB3 (Laminin subunit beta-3): listed by CellChatDB (via LIANA), CellChatDB v2, LIANA consensus, OmniPath ligrecextra; LAMININ signalling; ecm-receptor; KEGG: hsa04512
- LAMC1 (Laminin subunit gamma-1): listed by CellChatDB (via LIANA), CellChatDB v2, LIANA consensus, OmniPath ligrecextra; LAMININ signalling; ecm-receptor; KEGG: hsa04512
- LAMC3 (Laminin subunit gamma-3): listed by CellChatDB (via LIANA), CellChatDB v2, LIANA consensus, OmniPath ligrecextra; LAMININ signalling; ecm-receptor; KEGG: hsa04512
- TNN (Tenascin-N): listed by CellChatDB (via LIANA), CellChatDB v2, LIANA consensus, OmniPath ligrecextra; TENASCIN signalling; ecm-receptor; KEGG: hsa04512
- TNR (Tenascin-R): listed by CellChatDB (via LIANA), CellChatDB v2, LIANA consensus, OmniPath ligrecextra; TENASCIN signalling; ecm-receptor; KEGG: hsa04512
- TNXB (Tenascin-X): listed by CellChatDB (via LIANA), CellChatDB v2, LIANA consensus, OmniPath ligrecextra; TENASCIN signalling; ecm-receptor; KEGG: hsa04512
- VCAM1 (Vascular cell adhesion protein 1): listed by Baccin 2019 (via LIANA), ICELLNET (via LIANA), LIANA consensus
- PLG (Plasminogen): listed by ICELLNET v2; Cell adhesion; PMID 15247268

Receptor: ITGA9+ITGB1